One subsystem of Feist2007_EcMetabol_flux1 (BioModels MODEL3023609334), a genome-scale metabolic model of Escherichia coli: 25 reactions and 32 genes.

- trans Aconitate <-> cis Aconitate in the cytosol. aconitate isomerase spontaneous (EC 5.3.3.7), spontaneous (no gene).
- trans Aconitate + S Adenosyl L methionine -> E 3 carboxy 2 pentenedioate 6 methyl ester + S Adenosyl L homocysteine in the cytosol. Trans aconitate methyltransferase (EC 2.1.1.144), encoded by tam.
- applipoprotein + phosphatidylethanolamine dihexadecanoyl n C160 -> 2 Acyl sn glycero 3 phosphoethanolamine n C160 + lipoprotein in the periplasm. apolipoprotein N acyltransferase phosphatidylethanolamine periplasm, encoded by lnt and lpp.
- applipoprotein + Phosphatidylglycerol dihexadecanoyl n C160 -> 2 Acyl sn glycero 3 phosphoglycerol n C160 + lipoprotein in the periplasm. apolipoprotein N acyltransferase phosphatidylglycerol periplasm, encoded by lnt and lpp.
- ATP + H2O -> ADP + H + Phosphate in the cytosol. ATP maintenance requirement (EC 3.6.1.15, 3.6.1.3, 3.6.1.5), no gene assigned.
- Betaine aldehyde + H2O + NAD+ -> Glycine betaine + 2 H + Nicotinamide adenine dinucleotide reduced in the cytosol. betaine aldehyde dehydrogenase (EC 1.2.1.8), encoded by betB.
- Betaine aldehyde + H2O + NADP+ -> Glycine betaine + 2 H + Nicotinamide adenine dinucleotide phosphate reduced in the cytosol. betaine aldehyde dehydrogenase (EC 1.2.1.8), encoded by betB.
- 2 Hydrogen peroxide -> 2 H2O + O2 in the cytosol. catalase (EC 1.11.1.6), encoded by katE or katG. Closed in the default model.
- ATP + CO2 + Ammonium <-> ADP + Carbamoyl phosphate + 2 H in the cytosol. Carbamate kinase (EC 2.7.2.2), encoded by ybcF or yahI or yqeA.
- Hydrogen cyanide CHN + Thiosulfate -> H + Sulfite + Thiocyanate CNS in the cytosol. Cyanide sulfurtransferase (EC 2.8.1.1), encoded by glpE.
- Ubiquinone 8 [cytosol] + periplasmic protein disulfide isomerase I reduced [periplasm] -> Ubiquinol 8 [cytosol] + periplasmic protein disulfide isomerase I oxidized [periplasm]. DsbA protein reoxidation reaction aerobic, encoded by dsbA and dsbB.
- Menaquinone 8 [cytosol] + periplasmic protein disulfide isomerase I reduced [periplasm] -> Menaquinol 8 [cytosol] + periplasmic protein disulfide isomerase I oxidized [periplasm]. DsbA protein reoxidation reaction anaerobic, encoded by dsbA and dsbB.
- protein disulfide isomerase II oxidized + 2 Reduced glutathione -> protein disulfide isomerase II reduced + Oxidized glutathione in the periplasm. DsbCglutathione thiotransferase, encoded by dsbC.
- fused thioldisulfide interchange protein oxidized + Reduced thioredoxin -> fused thioldisulfide interchange protein reduced + Oxidized thioredoxin in the cytosol. DsbD reductase, encoded by (dsbD and trxA) or (dsbD and trxC).
- periplasmic disulfide isomerasethiol disulphide oxidase oxidized + 2 Reduced glutathione -> periplasmic disulfide isomerasethiol disulphide oxidase reduced + Oxidized glutathione in the periplasm. DsbGglutathione thiotransferase, encoded by dsbG.
- flavodoxin oxidized + H + Nicotinamide adenine dinucleotide phosphate reduced -> flavodoxin reduced + NADP+ in the cytosol. flavodoxin reductase NADPH (EC 1.18.1.2), encoded by (fldA and fpr) or (fldB and fpr).
- glutaredoxin oxidized + 2 Reduced glutathione -> glutaredoxin reduced + Oxidized glutathione in the cytosol. glutaredoxin reductase (EC 1.8.4.2), encoded by grxC or grxA or grxD or grxB.
- CO2 + H2O <-> H + Bicarbonate in the cytosol. HCO3 equilibration reaction (EC 4.2.1.1), encoded by cynT or can.
- Oxalureate + Phosphate -> Carbamoyl phosphate + Oxamate in the cytosol. oxamate transcarbamoylase (EC 2.1.3.5), no gene assigned.
- H2O + Phosphonate -> H2 + Phosphate in the periplasm. Phosphonate hydrogenase periplasm, encoded by phoA.
- ATP + H2O + Selenide HSe -> AMP + Phosphate + Selenophosphate in the cytosol. Selenophosphate synthase (EC 2.7.9.3), encoded by selD.
- 2 H + 2 Superoxide anion -> Hydrogen peroxide + O2 in the cytosol. superoxide dismutase (EC 1.15.1.1), encoded by sodA or sodB. Closed in the default model.
- 2 H + 2 Superoxide anion -> Hydrogen peroxide + O2 in the periplasm. superoxide dismutase (EC 1.15.1.1), encoded by sodC. Closed in the default model.
- Hydrogen peroxide + Reduced thioredoxin -> 2 H2O + Oxidized thioredoxin in the cytosol. hydrogen peroxide reductase thioredoxin (EC 1.11.1.15, 1.11.1.16), encoded by (bcp and trxC) or (bcp and trxA).
- 2 H2O + O2 + Urate -> Allantoin + CO2 + Hydrogen peroxide in the cytosol. uricase (EC 1.7.3.3), no gene assigned.

Subsystem: Unassigned